assimilatory sulfate reduction II

Organism: Arabidopsis thaliana
Source: AraCyc PMN 17

Identifier: SULFMETII-PWY
Pathway class: Assimilatory Sulfate Reduction
Linked pathways: sulfate -> sulfite oxidation IV (sulfite oxidase); adenosine 5'-phosphosulfate -> sulfate activation for sulfonation; hydrogen sulfide -> L-cysteine biosynthesis I
References: PMID 11673634, 9380766, 16307301, 11488606, 860983, 14627706, 10939523, 11940598, 10625629

Summary:
Supporting evidence for this pathway in Arabidopsis thaliana col: This pathway is on the list of Common Viridiplantae Pathways (CVP) generated for the COMET project, which includes pathways that are thought to be present in all or most Viridiplantae species including algae. All UPP pathways are automatically imported into databases regardless of Pathologic predictions. Summary from MetaCyc: General Background Sulfur is an essential nutrient for all life forms. Plants, fungi, and many bacteria reduce inorganic sulfate to sulfide to cover their need for the element. Before the sulfur can be assimilated into biosynthetic pathways it needs to be reduced to hydrogen sulfide. Pathways catalyzing the reduction of sulfate to sulfide for the purpose of incorporation into newly synthesized molecules are called pathways of assimilatory sulfate reduction. In addition, certain organisms can use sulfate as an alternative electron acceptor in the absence of oxygen. Pathways of sulfate reduction for the purpose of energy production are called pathways of dissimilatory sulfate reduction. Sulfate can not be reduced to sulfide in a single step, and is first reduced to sulfite. However, two electrons required to reduce of sulfate to sulfite have a standard redox potential (E0') of -516 mV, which is too high for physiological electron carriers [PMID 860983]. The problem is solved by the activation of the sulfate by phosphorylation, forming a mixed anhydride between phosphate and sulfate as in adenosine 5'-phosphosulfate (APS) or 3'-phosphoadenylyl-sulfate (PAPS). This linkage lowers the potential of the electrons to E0' = -60 mV, which is easilly covered by thiols or pyrimidine nucleotides [PMID 14627706]. In plants, as well as in certain bacteria (such as Allochromatium vinosum [PMID 10939523]), APS is reduced directly to sulfite. In enteric bacteria, cyanobacteria, and yeast, on the other hand, APS is further phophorylated to PAPS, and only the latter is reduced to sulfite (see assimilatory sulfate reduction I) [PMID 11940598]. About This Pathway Even though this pathway was intially described in plants, it has been shown to exist in some bacteria, such as Allochromatium vinosum [PMID 10939523]. As described above, the initial step of sulfate reduction is its activation to adenosine 5'-phosphosulfate (APS). This phosphorylation is performed by the enzyme EC 2.7.7.4 (often known as ATP sulfurylase). It should be noted that in some sulfur-oxidizing bacteria, such as Allochromatium vinosum, there are two two such enzymes - an assimilatory sulfate adenylyltransferase and a dissimilatory sulfate adenylyltransferase. Only the latter is relevant for this pathway. Two types of enzymes are known to catalyze the second step - the direct reduction of APS to sulfite - EC 1.8.4.9 and EC 1.8.4.10. This pathway describes organisms that posses the former. The latter enzyme is described in assimilatory sulfate reduction III. Once formed, sulfite can reduced to sulfide by the action of multiple enzymes. While most bacteria utilze NADPH as an electron donor (EC 1.8.7.2), the plant sulfite reductases, as well as the enzyme from Allochromatium vinosum, use ferredoxin for this purpose (EC 1.8.7.1). In bacteria and plants, sulfide is finally incorporated into O-acetyl-L-serine by EC 2.5.1.47 yielding L-cysteine, and later into L-methionine, which are the two major sulfur-containing precursor compounds (see L-cysteine biosynthesis I). Earlier literature, describing work mostly performed with the alga Chlorella sp. (Roon 68), describes a different sulfate reduction pathway in plants, involving thiol-bound sulfite intermediates [PMID 16655178, 16655893, 16656806, 4788946, 398767]. However, the purification and characterization of APS reductase from Lemna minor revealed that the only product of the enzyme is indeed free sulfite, and that the thiol-bound intermediates were most likely artefacts due to the presence of oxidized thiols in the reaction media [PMID 10625629]. Regulation of the pathway in plants Sulfate assimilation in plants is regulated by several factors. (i) Developmental stage: the highest activities of sulfate assimilation enzymes are found in growing tissues including young leaves and root tips where there is a high demand for cysteine and metionine for protein biosynthesis. (ii) Availability of reductants: two of the enzymes in this pathway, APS reductase and sulfite reductase, require reductants (glutathione and ferredoxin, respectively) to remain active. In addition, the availability of reductants is related to the availability of light, the ultimate electron source in photosynthetic tissues. In leaves, the activity of sulfite reductase was shown to be directly linked to circadian phasing. (iii) Sulfur availability: gene expression of sulfate assimilation enzymes was induced by sulfur deficiency conditions [PMID 9380766]. (iv) Stress: gene expression was also found to be induced by exposing plants to heavy metals and oxidative stress [PMID 9380766]. More information is available in and [PMID 16307301].

Reactions in order:
1. H+ + sulfate + ATP <=> adenosine 5'-phosphosulfate + pyrophosphate (EC 2.7.7.4; SULFATE-ADENYLYLTRANS-RXN)
   enzyme: ATP sulfurylase, encoded by APS3 (AT4G14680.1)
   enzyme: sulfate adenylyltransferase, encoded by APS2 (AT1G19920)
   enzyme: sulfate adenylyltransferase, encoded by APS1 (AT3G22890); evidence: PMID 8058839. Note: APS1 is primarily recognized for catalyzing the first step in the essential sulfur assimilatory pathway in Arabidopsis thaliana col [PMID 8058839]. However, it has also been shown that over-expression of this enzyme can also lead to increased selenate reduction both in Arabidopsis thaliana col and in Brassica juncea [PMID 9880353, 15941393].
2. adenosine 5'-phosphosulfate + 2 glutathione => 2 H+ + sulfite + AMP + glutathione disulfide (EC 1.8.4.9; 1.8.4.9-RXN)
   enzyme: APS reductase, encoded by APR1 (AT4G04610), APR2 (AT1G62180); inhibited by AMP
3. sulfite + 6 reduced ferredoxin [iron-sulfur] cluster + 8 H+ => hydrogen sulfide + 6 oxidized ferredoxin [iron-sulfur] cluster + 3 H2O (EC 1.8.7.1; SULFITE-REDUCTASE-FERREDOXIN-RXN)
   enzyme: sulfite reductase, encoded by SIR (AT5G04590.1)

Genes (9): APS3, APS2, APS1, APR1, APR2, SIR, APS4, APR3, FdC1
